plata_orig_xml (BioModels MODEL2408040005): Transport ap
Organism: an unnamed organism
7 reactions.

1. ocdcea_t
   octadecenoate n C181 [cytoplasm] ⇌ octadecenoate n C181 [apicoplast]

2. hdcea_t
   Hexadecenoate n C161 [cytoplasm] ⇌ Hexadecenoate n C161 [apicoplast]

3. ttdcea_t
   tetradecenoate n C141 [cytoplasm] ⇌ tetradecenoate n C141 [apicoplast]

4. 5aop_t
   5 Amino 4 oxopentanoate [mitochondria] ⇌ 5 Amino 4 oxopentanoate [apicoplast]

5. gdp_t
   GDP [cytoplasm] ⇌ gdp [apicoplast]

6. gtp_t
   GTP [cytoplasm] ⇌ gtp [apicoplast]

7. acp_t
   apoprotein acyl carrier protein [cytoplasm] ⇌ apoACP [apicoplast]